3 reactions in ModelSEED biochemistry, ordered through shared intermediates.

1. rxn02262 | ATP:6-deoxy-L-galactose 1-phosphotransferase | ATP + L-Fucose <=> ADP + H+ + L-Fucose 1-phosphate | EC 2.7.1.52; dG'0 -1.2 +/- 0.6 kcal/mol (eQuilibrator)
2. rxn17707 | GDP fucose pyrophosphorylase | GTP + H+ + L-Fucose 1-phosphate <=> PPi + GUANOSINE_DIPHOSPHATE_FUCOSE | EC 2.7.7.30; dG'0 -0.5 +/- 0.6 kcal/mol (eQuilibrator)
3. rxn44015 | unnamed reaction | GTP + H+ + L-Fucose 1-phosphate <=> PPi + GDP-beta-L-fucose | EC 2.7.7.30; dG'0 0.6 +/- 1.5 kcal/mol (dGPredictor)

The MetaCyc pathway above is GDP-L-fucose biosynthesis II (from L-fucose).
Classes: GDP-sugar Biosynthesis; Sugar Nucleotide Biosynthesis; Sugar Biosynthesis; Carbohydrate Biosynthesis